levocabastine
Rattus norvegicus, Comparative Toxicogenomics Database, MeSH C047340

Interactions in context:
- levocabastine binds to and results in increased activity of NTSR2 protein (PMID 23756650)

Effects on cell and tissue processes:
- levocabastine promotes the reaction [pemirolast results in decreased histamine secretion mediated by immunoglobulin], in Conjunctiva (PMID 15744071)
- levocabastine results in decreased histamine secretion mediated by immunoglobulin, in Conjunctiva (PMID 15744071)
- pemirolast promotes the reaction [levocabastine results in decreased histamine secretion mediated by immunoglobulin], in Conjunctiva (PMID 15744071)
